dihydrocamalexate/camalexin synthase
KEGG ortholog K20559
Symbol: CYP71B15
EC: 1.14.19.52

Pathways
- MAPK signaling pathway - plant (map04016)

Functional classification
- KEGG Orthology (KO) > Brite Hierarchies > Protein families: metabolism > Cytochrome P450
- Enzymes > 1. Oxidoreductases > 1.14  Acting on paired donors, with incorporation or reduction of molecular oxygen > 1.14.19  With oxidation of a pair of donors resulting in the reduction of O2 to two molecules of water > 1.14.19.52  camalexin synthase
- Cytochrome P450 > Cytochrome P450, plant type > CYP71 family

Genes in model organisms
- Arabidopsis thaliana (thale cress): PAD3

Cross-references
- GO: 0010298

References
- Bottcher C et al. The multifunctional enzyme CYP71B15 (PHYTOALEXIN DEFICIENT3) converts cysteine-indole-3-acetonitrile to camalexin in the indole-3-acetonitrile metabolic network of Arabidopsis thaliana. Plant Cell 21:1830-45 (2009) doi:10.1105/tpc.109.066670
